transcriptional regulator PtxS (ptxS, PA2259)

Organism: Pseudomonas aeruginosa PAO1
Location: Cytoplasmic
General function: negative regulation of transcription, DNA-templated, regulation of transcription, DNA-templated
Specific function: DNA binding, sequence-specific DNA binding transcription factor activity

Gene Ontology
Function: DNA binding; sequence-specific DNA binding transcription factor activity
Process: negative regulation of transcription, DNA-templated; regulation of transcription, DNA-templated